EIF3H: innate immunity interactions
Curated in InnateDB. Organism: Homo sapiens.

Complex of 11 interactors (physical association). coimmunoprecipitation, epithelial cell, cervical cancer cell line, PMID 18628297